Ilp7
Organism: Drosophila melanogaster
Protein name: Insulin-like peptide 7

Receptors in cell-cell communication lists:
- InR (Insulin-like receptor): listed by FlyPhoneDB, FlyPhoneDB2; INSULIN signaling pathway; high rank; annotation
- CG10702 (Protein CG10702): listed by FlyPhoneDB2; other; low rank; prediction
- CG11029: listed by FlyPhoneDB2; other; low rank; prediction
- CHOp24: listed by FlyPhoneDB2; other; low rank; prediction
- ItgaPS4 (Integrin alpha-PS4): listed by FlyPhoneDB2; other; low rank; prediction
- ItgaPS5 (Integrin alpha-PS5): listed by FlyPhoneDB2; other; low rank; prediction
- Nepl8: listed by FlyPhoneDB2; other; low rank; prediction
- Tpst (Protein-tyrosine sulfotransferase): listed by FlyPhoneDB2; other; low rank; prediction
- axo (Axotactin): listed by FlyPhoneDB2; other; low rank; prediction
- babo (Receptor protein serine/threonine kinase babo): listed by FlyPhoneDB2; other; low rank; prediction
- beta4GalNAcTA (Beta1,4-N-acetylgalactosaminyltransferase A): listed by FlyPhoneDB2; other; low rank; prediction
- grnd (Tumor necrosis factor receptor superfamily member grnd): listed by FlyPhoneDB2; other; low rank; prediction
- if (Integrin alpha-PS2): listed by FlyPhoneDB2; other; low rank; prediction
- nrv2 (Sodium/potassium-transporting ATPase subunit beta-2): listed by FlyPhoneDB2; other; low rank; prediction
- scb (Integrin alpha-PS3): listed by FlyPhoneDB2; other; low rank; prediction
- stol: listed by FlyPhoneDB2; other; low rank; prediction
- svr (Carboxypeptidase D): listed by FlyPhoneDB2; other; low rank; prediction
- sws (Neuropathy target esterase sws): listed by FlyPhoneDB2; other; low rank; prediction
- tkv: listed by FlyPhoneDB2; other; low rank; prediction